An enzyme

## Reaction
- Broad endopeptidase specificity

The enzyme described above: calpain-1
EC 3.4.22.52
Class: Hydrolases > Acting on peptide bonds (peptidases) > Cysteine endopeptidases
Also called: mu-calpain; calcium-activated neutral protease I

## Comment
- In peptidase family C2. Requires Ca2+ at micromolar concentrations for activity. Cytosolic in animal cells. The active enzyme molecule is a heterodimer in which the large subunit contains the peptidase unit, and the small subunit is also a component of EC 3.4.22.53, calpain-2.

## Orthologs
- calpain-1 (CAPN1, K01367): human CAPN1

## History
- EC 3.4.22.52 created 1981 as EC 3.4.22.17, transferred 2003 to EC 3.4.22.52

## References
- Dutt P et al. Origins of the difference in Ca2+ requirement for activation of mu- and m-calpain. Biochem J 367:263-9 (2002) PMID:12014988
